SIX3 (SIX homeobox 3)
Signalling relations curated in SPIKE. Organism: Homo sapiens.

- Member of: Pax6-Six3 (complex); SIX homeobox (family)
- Upstream: MTA1 inhibits (-) SIX3 by physical interaction [Kumar 2010, PMID 20682799]
- Upstream: PAX6 activates (+) SIX3 by transcription regulation [Ashery-Padan 2000, PMID 11069887] [Goudreau G 2002, PMID 12072567]
- Downstream: SIX3 inhibits (-) WNT8B by transcription regulation [Liu 2010, PMID 20890044]
- Downstream: SIX3 activates (+) SIX6 by transcription regulation [Liu 2010, PMID 20890044]
- Downstream: SIX3 activates (+) VSX2 by transcription regulation [Liu 2010, PMID 20890044]
- Downstream: SIX3 activates (+) SOX2 by transcription regulation. In the optic cup [Liu 2006, PMID 17066077]
- Downstream: SIX3 activates (+) RAX by transcription regulation. In the optic vesicle [Liu 2010, PMID 20890044]
- Downstream: SIX3 inhibits (-) WNT1. Six3  is a direct histone deacetylase inhibitor-dependent repressor of Wnt1 transcription [Kumar 2010, PMID 20682799]
- Downstream: SIX3 activates (+) PAX6 by transcription regulation [Goudreau G 2002, PMID 12072567]
- Interacts with: CHMP1A [PMID 12204251]; NR4A3 [PMID 11173923, 12543801]; SCOC [PMID 12204251]; TLE1 [PMID 12441302]; TLE5 (IP) [PMID 12441302, 16713569]; CNBP [PMID 16626683]; EYA4 [PMID 19606496]; ZNF326 [PMID 12204251]; PAX6 [PMID 11069920]